UDP-N-acetyl-alpha-D-glucosamine biosynthesis in Acidiphilium cryptum (strain JF-5)

Class: Nucleotide-sugar biosynthesis

Sub-pathway: N-acetyl-alpha-D-glucosamine 1-phosphate from alpha-D-glucosamine 6-phosphate (route II)
Step 2 of 2: Bifunctional protein GlmU, gene glmU (Acry_2275), UniProt A5G0T8, EC 2.7.7.23, 2.3.1.157
  alpha-D-glucosamine 1-phosphate + acetyl-CoA = N-acetyl-alpha-D-glucosamine 1-phosphate + CoA + H(+) [RHEA:13725]
  N-acetyl-alpha-D-glucosamine 1-phosphate + UTP + H(+) = UDP-N-acetyl-alpha-D-glucosamine + diphosphate [RHEA:13509]
  Cofactors: Mg(2+)
  Location: Cytoplasm
  Evidence for the pathway: by sequence model

Sub-pathway: UDP-N-acetyl-alpha-D-glucosamine from N-acetyl-alpha-D-glucosamine 1-phosphate
Step 1 of 1: Bifunctional protein GlmU, gene glmU (Acry_2275), UniProt A5G0T8, EC 2.7.7.23, 2.3.1.157
  alpha-D-glucosamine 1-phosphate + acetyl-CoA = N-acetyl-alpha-D-glucosamine 1-phosphate + CoA + H(+) [RHEA:13725]
  N-acetyl-alpha-D-glucosamine 1-phosphate + UTP + H(+) = UDP-N-acetyl-alpha-D-glucosamine + diphosphate [RHEA:13509]
  Cofactors: Mg(2+)
  Location: Cytoplasm
  Function: Catalyzes the last two sequential reactions in the de novo biosynthetic pathway for UDP-N-acetylglucosamine (UDP-GlcNAc). The C-terminal domain catalyzes the transfer of acetyl group from acetyl coenzyme A to glucosamine-1-phosphate (GlcN-1-P) to produce N-acetylglucosamine-1-phosphate (GlcNAc-1-P), which is converted into UDP-GlcNAc by the transfer of uridine 5-monophosphate (from uridine 5-triphosphate), a reaction catalyzed by the N-terminal domain.
  Evidence for the pathway: by sequence model
